Caption: Colored squares indicate the regulation pattern of genes encoding putative enzymes involved in the synthesis of carotenoids after exposure to HL for 0.5 h, 3 h, 6 h, 12 h, 24 h and 48 h. Squares with a diagonal line inside indicate genes with an expression ratio (log2 transformed) greater than +/−0.5 that are not significantly regulated. The scale on the right represents gene expression ratio values, log2 transformed. The violaxanthin cycle (A) and the diadinoxanthin cycle (B) are boxed. Dashed arrows indicate the hypothetical conversion of violaxanthin to diadinoxanthin and the formation of fucoxanthin from diadinoxanthin, as proposed by Lohr and Wilhelm , . The abbreviations used are PSY: phytoene synthase; PDS: phytoene desaturase; ZDS: ζ-carotene desaturase, CRTISO: carotenoid isomerase; crtI: bacterial-like desaturase; LCYB: lycopene β-cyclase; LUT: lutein deficient-like; ZEP: zeaxanthin epoxidase; VDE: violaxanthin de de-epoxidase; VDL: violaxanthin de de-epoxidase-like; VDR: violaxanthin de de-epoxidase related.
Paper: An Integrated Analysis of Molecular Acclimation to High Light in the Marine Diatom Phaeodactylum tricornutum . Marianne Nymark, et al. PLoS One. 2009;4(11):e7743. PMC2766053, F2
Pathway figure: An Integrated Analysis of Molecular Acclimation to High Light in the Marine Diatom Phaeodactylum tricornutum
